MNXR132485: 2-aminoadipate transaminase

Reaction: L-2-aminoadipate + glyoxylate = 2-oxoadipate + glycine
Mass and charge balanced.
EC numbers: 2.6.1.39 (2-aminoadipate transaminase)

The same reaction in each source database:
- Rhea 69112: L-2-aminoadipate + glyoxylate = 2-oxoadipate + glycine
- SABIO-RK 13947: Glyoxylate + L-2-Aminoadipate = Glycine + 2-Oxoadipate
